# RFX4 (regulatory factor X4)

Organism: Homo sapiens
Source: CollecTRI
Content: signed transcription factor to target gene interactions collected from curated and text-mined resources

Activated targets (2):
- TFF1 (trefoil factor 1): GEREDB; PMID 11559547
- IFT172 (intraflagellar transport 172): ExTRI, SIGNOR; PMID 19887680

Targets with no sign in the literature, counted as activated by default (3):
- CX3CL1 (C-X3-C motif chemokine ligand 1): ExTRI; PMID 18218630
- ESR1 (estrogen receptor 1): GEREDB; PMID 15598686
- H1-6 (H1.6 linker histone, cluster member): ExTRI; PMID 18459115
